A biochemical reaction

## Equation
trans,trans-Farnesyl diphosphate <=> Sesquithujene + Diphosphate

## Compounds
- Diphosphate (C00013, H4P2O7)
- trans,trans-Farnesyl diphosphate (C00448, C15H28O7P2)
- Sesquithujene (C20178, C15H24)

## Substrate-product pairs
- trans,trans-Farnesyl diphosphate / Sesquithujene (RC02705)

The reaction described above: (2E,6E)-farnesyl-diphosphate diphosphate-lyase (sesquithujene-forming)
KEGG reaction R09902

## Enzymes
- sesquithujene synthase (EC 4.2.3.102)

## Cross-references
- RHEA: 31994
